Type: protein
Organism: Homo sapiens

Targets:
[this protein] down-regulates the activity of SCN10A by binding. PMID 20679355
[this protein] down-regulates the activity of SCN11A by binding. PMID 20679355
[this protein] down-regulates the activity of SCN1A by binding. PMID 20679355
[this protein] down-regulates the activity of SCN2A by binding. PMID 20679355
[this protein] down-regulates the activity of SCN3A by binding. PMID 20679355
[this protein] down-regulates the activity of SCN4A by binding. PMID 20679355
[this protein] down-regulates the activity of SCN5A by binding. PMID 20679355
[this protein] down-regulates the activity of SCN8A by binding. PMID 20679355
[this protein] down-regulates the activity of SCN9A by binding. PMID 20679355

Regulator: FGF14
Identifier: Q92915
Protein name: Fibroblast growth factor 14